Ligand: PlexA
Organism: Drosophila melanogaster

Receptors in cell-cell communication lists:
- Gyc76C (Receptor-type guanylate cyclase Gyc76C): listed by FlyPhoneDB, FlyPhoneDB2; other; high rank; annotation